MNXR199559: glucoside 3-dehydrogenase (acceptor)

Reaction: D-maltose + Acceptor = 3'-dehydromaltose + a reduced two electron carrier
Not balanced or not checked.
EC numbers: 1.1.99.13 (glucoside 3-dehydrogenase (acceptor))

The same reaction in each source database:
- MetaCyc RXN-22810: maltose + an oxidized electron carrier => 3'-dehydromaltose + a reduced two electron carrier
